putative membrane protein
KEGG ortholog K08995

[Functional classification]
- KEGG Orthology (KO) > Not Included in Pathway or Brite > Poorly characterized > General function prediction only

[Genes in model organisms]
- Pseudomonas aeruginosa PAO1: PA2134

[Cross-references]
- COG: COG3652
